Data on one enzyme class from the literature (BRENDA) (part 4 of 4)
Reaction: Preferential cleavage: -Tyr-/-

Pinkawa, M.; Piroth, M.D.; Holy, R.; Fischedick, K.; Schaar, S.; Borchers, H.; Heidenreich, A.; Eble, M.J. Prostate-specific antigen kinetics following external-beam radiotherapy and temporary (Ir-192) or permanent (I-125) brachytherapy for prostate cancer (2010), Radiother. Oncol., 96, 25-29.
Organisms: Homo sapiens
Function: physiological function (PSA bounces are found predominantly in the low-dose-rate-brachytherapy group (42% vs. 23%/20% after high-dose-rate-brachytherapy/external-beam radiotherapy). More patients reach a PSA lower than 0.5 ng/ml after brachytherapy in comparison to external-beam radiotherapy already after 12 months. The percentage increases in the following years, the majority of patients present with a PSA more than 0.2 ng/ml 36 months after brachytherapy)
Source tissue: malignant and normal prostate cells
Application: medicine (PSA kinetics differ significantly following different radiotherapy methods. A higher radiobiological efficiency of brachytherapy in comparison to external-beam radiotherapy (with a total dose of 70.2 Gy) in respect of normal prostate tissue (lower PSA nadir for patients without biochemical failure) and malignant prostate cells (lower PSA failure rate). PSA bounces occur predominantly in the first three years after treatment, particularly after low-dose-rate-brachytherapy)

Mattsson, J.M.; Laakkonen, P.; Stenman, U.H.; Koistinen, H. Antiangiogenic properties of prostate-specific antigen (PSA) (2009), Scand. J. Clin. Lab. Invest., 69, 447-451.
Organisms: Homo sapiens
Substrates and products: plasminogen + H2O -> angiostatin-like fragments; semenogelin + H2O -> semenogelin fractions
Activators (+): the prostate that produce several proteases can activate proPSA. A peptide that stimulates the activity of PSA enhaces the antiangiogenic effect
Inhibitors (-): alpha1-Aantichymotrypsin (can block the PSA antiangiogenic effect)
Function: malfunction (recombinant mutant PSA, that lacks enzymatic activity towards a small chromogenic PSA substrate, also exerts antiangiogenic activity. HUVEC tube formation model shows that inactive PSA isoforms do not have antiangiogenic activity. Inhibition of PSA, either by a monoclonal antibody or small molecule inhibitors abolishes the effect of PSA); physiological function (active PSA exerts chymotrypsin-like enzymatic activity and efficiently digests semenogelins, which leads to liquefaction of the seminal clot. PSA inhibits angiogenesis both in in vitro and in vivo models. The antiangiogenic activity of PSA is related to its enzymatic activity and may be associated with the slow growth of prostate cancer. Purified PSA reduces the fibroblast growth factor 2-stimulated proliferation of HUVECs, bovine adrenal capillary endothelial cells and human microvascular dermal cells, while B16BL6 and human prostate cancer (PC3) cells are unaffected. Angiogenesis inducing cysteine-rich 61 is dramatically down-regulated by PSA in PC-3M and LNCaP prostate cancer cell lines. Inhibitory effect of enzymatically active PSA in seminal fluid is dose-dependent and significant inhibition is observed at a concentration of 0.0001 mM, which is over 10fold lower that found in the extracellular fluid in the prostate. Subcutaneously injected PSA reduces angiogenesis and xenograft tumor growth in mice and subcutaneously administered PSA reduces the metastatic propensity of intravenously injected melanoma cells)
Expression: down-regulated (PSA expression is lower in malignant than in normal prostatic epithelium and it is further reduced in poorly differentiated tumors); up-regulated (inactive proenzyme is produced at high concentrations by epithelial cells of the prostate)
Source tissue: HUVEC cell; LNCaP cell; different PSA isoforms in seminal fluid, which differ with respect to glycosylation and/or internal cleavages, and enzymatic activity; prostate; prostate cancer cell (PC3 cell, elevated levels of PSA)
Molecular weight: 28000 Da
Application: medicine (serum PSA is a very useful biomarker for prostate cancer. PSA at the same time stimulates tumor cell invasion and inhibits the formation of metastatic tumors by inhibiting angiogenesis. High PSA expression in the prostate is associated with low microvessel density, whereas low PSA expression is associated with poor prognosis. PSA is a potential target for prostate cancer treatment and imaging, it may be possible to control tumor angiogenesis and, thus, prostate cancer growth by modulating the proteolytic activity of PSA)

Namgung, M.O.; Jung, S.K.; Chung, C.M.; Oh, S.Y. Electrochemical immunosensor for prostate-specific antigen using self-assembled oligophenylethynylenethiol monolayer containing dendrimer (2009), Ultramicroscopy, 109, 907-910.
Organisms: Homo sapiens
Application: medicine (development of an electrochemical immunosensor for PSA with a self-assembled 4-(2-(4-(acetylthio)phenyl)ethynyl)benzoic acid as a bioreceptor. To enhance the electrochemical activity of PSA detection, poly(amidoamine) dendrimer is linked on the 4-(2-(4-(acetylthio)phenyl)ethynyl)benzoic acid self-assembled monolayer)

Stephan, C.; Cammann, H.; Deger, S.; Schrader, M.; Meyer, H.A.; Miller, K.; Lein, M.; Jung, K. Benign prostatic hyperplasia-associated free prostate-specific antigen improves detection of prostate cancer in an artificial neural network (2009), Urology, 74, 873-877.
Organisms: Homo sapiens
Source tissue: serum (white men with a total PSA concentration of 0-10 ng/mL, having prostate cancer or no evidence of malignancy, but in great part with benign prostatic hyperplasia)
Application: medicine (although benign prostatic hyperplasia-associated as single marker or ratio to total PSA does not improve the diagnostic performance of percent free PSA or total PSA, the incorporation of benign prostatic hyperplasia-associated/total PSA into an artificial neural network model increases the specificity compared with percent free PSA by 13% and 17% at 90% and 95% sensitivity, respectively. Thus, automated benign prostatic hyperplasia-associated research assay may improve prostate cancer detection when incorporating this new marker into an artificial neural network)

Kim, H.S.; Jeon, S.S.; Choi, J.D.; Kim, W.; Han, D.H.; Jeong, B.C.; Seo, S.I.; Lee, K.S.; Lee, S.W.; Lee, H.M.; Choi, H.Y. Detection rates of nonpalpable prostate cancer in Korean men with prostate-specific antigen levels between 2.5 and 4.0 ng/mL (2010), Urology, 76, 919-922.
Organisms: Homo sapiens
Function: physiological function (patient group 1 (PSA levels, 2.5-4.0 ng/mL) and patient group 2 (PSA levels, 4.0-10.0 ng/mL) of Korean men with normal digital rectal examination and transrectal ultrasonography findings have statistically significant differences in age, prostate volume, and PSA density, but not in prostate cancer detection rates, which are 21.8% in the group 1 and 20.2% in the group 2)
Source tissue: blood
Application: medicine (detection rates of nonpalpable prostate cancer in Korean men do not differ significantly in two groups of patients with a lower and a higher PSA range, thus a lower PSA level (2.5 ng/mL may be a more appropriate cutoff point than 4.0 ng/mL) may be considered as an indication for prostate biopsy)

Vollmer, R.T. Dissecting the dynamics of serum prostate-specific antigen (2010), Am. J. Clin. Pathol., 133, 187-193.
Organisms: Homo sapiens
Source tissue: serum
Application: medicine (analysis of values of serum prostate-specific antigen PSA in American Veterans during the time before their diagnosis of prostate cancer. The values appear to follow an exponential model with respect to time. The model comprises a sum of two exponential functions, one for an early, slowly rising component of PSA and a second for a later, faster rising component. The relative velocity of the slow component is significantly associated with the volume of benign tissue, both the amplitude and relative velocity of the fast component are significantly associated with the volume of tumor. At the time of diagnosis of prostate cancer the level and velocity of PSA reflect the combination of slow and fast components. The model provides insight into how benign and malignant tissues in the prostate determine the dynamics of PSA)

Su, L.C.; Chen, R.C.; Li, Y.C.; Chang, Y.F.; Lee, Y.J.; Lee, C.C.; Chou, C. Detection of prostate-specific antigen with a paired surface plasma wave biosensor (2010), Anal. Chem., 82, 3714-3718.
Organisms: Homo sapiens
Source tissue: serum
Application: analysis (real-time detection of prostate-specific antigen PSA in diluted human serum without labeling by use of an amplitude-sensitive paired surface plasma wave biosensor PSPWB. The detection limit of PSPWB is 8.4 × 10-9 refractive index units, and the PSPWB can measure PSA in a phosphate buffered saline solution from 10 fg/ml to 100 pg/ml, i.e. about 3 pM, successfully, with a linear relationship between PSA concentrations and surface plasmon resonance signals. The PSPWB successfully detects PSA in diluted human serum as well)

Li, Y.; Tian, Y.; Rezai, T.; Prakash, A.; Lopez, M.F.; Chan, D.W.; Zhang, H. Simultaneous analysis of glycosylated and sialylated prostate-specific antigen revealing differential distribution of glycosylated prostate-specific antigen isoforms in prostate cancer tissues (2011), Anal. Chem., 83, 240-245.
Organisms: Homo sapiens
Source tissue: prostate; prostate gland cancer cell
Post-translational modification: glycoprotein (the relative abundance of glycosylated PSA isoforms is not correlated with total PSA protein levels measured in the same prostate cancer tissue samples by clinical immunoassay. The sialylated PSA is differentially distributed in cancer and noncancer tissues, and elevated in cancer tissues compared to noncancerous tissues)
Application: medicine (mass spectrometry-based analytical method to measure different glycosylated forms of glycoproteins from complex biological samples by coupling glycopeptide extraction strategy for specific glycosylation with selected reaction monitoring SRM. Using this method, glycosylated and sialylated prostate-specific antigen PSA in prostate cancer and noncancer tissues can be monitored. The relative abundance of glycosylated PSA isoforms is not correlated with total PSA protein levels measured in the same prostate cancer tissue samples by clinical immunoassay. The sialylated PSA is differentially distributed in cancer and noncancer tissues, and elevated in cancer tissues compared to noncancerous tissues)

Elsadek, B.; Graeser, R.; Esser, N.; Schaefer-Obodozie, C.; Ajaj, K.A.; Unger, C.; Warnecke, A.; Saleem, T.; El-Melegy, N.; Madkor, H.; Kratz, F. Development of a novel prodrug of paclitaxel that is cleaved by prostate-specific antigen: an in vitro and in vivo evaluation study (2010), Eur. J. Cancer, 46, 3434-3444.
Organisms: Homo sapiens
Substrates and products: epsilon-maleimidocaproyl-Arg-Ser-Ser-Tyr-Tyr-Ser-Leu-p-aminobenzyloxycarbonyl-paclitaxel + H2O -> epsilon-maleimidocaproyl-Arg-Ser-Ser-Tyr-Tyr + Ser-Leu-p-aminobenzyloxycarbonyl-paclitaxel (water soluble paclitaxel prodrug that is activated specifically by PSA in prostate tissue and prostate carcinoma)
Source tissue: prostate (and prostate cancer tissue)
Application: medicine (development of a water-soluble paclitaxel prodrug that is activated specifically by PSA. epsilon-Maleimidocaproyl-Arg-Ser-Ser-Tyr-Tyr-Ser-Leu-p-aminobenzyloxycarbonyl-paclitaxel is water-soluble and is bound to endogenous and exogenous albumin. The albumin-bound form of the prodrug is cleaved rapidly at the P1-P1' scissile bond releasing the paclitaxel-dipeptide Ser-Leu-p-aminobenzyloxycarbonyl-paclitaxel. Due to the incorporation of a p-aminobenzyloxycarbonyl self-eliminating linker, this dipeptide is rapidly degraded to liberate paclitaxel as a final cleavage product within a few hours in prostate tumour tissue homogenates)

Jansen, F.H.; van Schaik, R.H.; Kurstjens, J.; Horninger, W.; Klocker, H.; Bektic, J.; Wildhagen, M.F.; Roobol, M.J.; Bangma, C.H.; Bartsch, G. Prostate-specific antigen (PSA) isoform p2PSA in combination with total PSA and free PSA improves diagnostic accuracy in prostate cancer detection (2010), Eur. Urol., 57, 921-927.
Organisms: Homo sapiens
Source tissue: serum
Application: medicine (evaluation of the use of PSA isoforms p2PSA and benign prostatic hyperplasia-associated PSA, BPHA, in prostate cancer predictive value. The p2PSA and Beckman Coulter Prostate Health Index levels differ significantly between men with and without prostate cancer. No difference in BPHA levels is observed. there are significant increases in prostate cancer predictive value and specificity of Beckman Coulter Prostate Health Index and percent free prostate-specific antigen compared to total prostate-specific antigen tPSA and percent free prostate-specific antigen. p2PSA has limited additional value in identifying aggressive prostate cancer)

Misra, U.K.; Payne, S.; Pizzo, S.V. Ligation of prostate cancer cell surface GRP78 activates a proproliferative and antiapoptotic feedback loop: a role for secreted prostate-specific antigen (2011), J. Biol. Chem., 286, 1248-1259.
Organisms: Homo sapiens
Function: malfunction (ligation of prostate cancer cell surface protein GRP78 by its natural ligand, activated alpha2-macroglobulin, results in a 2-3-fold upregulation in the synthesis of PSA. The PSA is secreted into the medium as an active proteinase, where it binds to native alpha2-macroglobulin. The resultant alpha2-macroglobulin-PSA complexes bind to GRP78, causing a 1.5-2fold increase in the activation of MEK1/2, ERK1/2, S6K, and Akt, which is coupled with a 2-3-fold increase in DNA and protein synthesis)
Source tissue: 1-LN cell (prostate cancer cell, expressing GRP78 on its surface); DU-145 cell (prostate cancer cell, expressing GRP78 on its surface); PC-3 cell (prostate cancer cell, no expression of GRP78 on the surface)
Application: medicine (PSA may be involved in a signal transduction-dependent feedback loop, whereby it promotes a more aggressive behavior by human prostate cancer cells. Ligation of prostate cancer cell surface protein GRP78 by its natural ligand, activated alpha2-macroglobulin, results in a 2-3-fold upregulation in the synthesis of PSA. The PSA is secreted into the medium as an active proteinase, where it binds to native alpha2-macroglobulin. The resultant alpha2-macroglobulin-PSA complexes bind to GRP78, causing a 1.5-2fold increase in the activation of MEK1/2, ERK1/2, S6K, and Akt, which is coupled with a 2-3-fold increase in DNA and protein synthesis)

Catalona, W.J.; Partin, A.W.; Sanda, M.G.; Wei, J.T.; Klee, G.G.; Bangma, C.H.; Slawin, K.M.; Marks, L.S.; Loeb, S.; Broyles, D.L.; Shin, S.S.; Cruz, A.B.; Chan, D.W.; Sokoll, L.J.; Roberts, W.L.; van Schaik, R.H.; Mizrahi, I.A. A multicenter study of [-2]pro-prostate specific antigen combined with prostate specific antigen and free prostate specific antigen for prostate cancer detection in the 2.0 to 10.0 ng/ml prostate specific antigen range (2011), J. Urol., 185, 1650-1655.
Organisms: Homo sapiens
Source tissue: prostate; serum
Application: medicine (evaluation of the use of proPSA, free PSA, and PSA to enhance specificity for detecting overall and high-grade prostate cancer. Study on men in a prospective multi-institutional trial with no history of prostate cancer shows that prostate health index Phi may be useful in prostate cancer screening to reduce unnecessary biopsies in men age over 50 years with PSA values of 2-10 ng/ml and negative digital rectal examination findings, with minimal loss in sensitivity)

Adamy, A.; Yee, D.S.; Matsushita, K.; Maschino, A.; Cronin, A.; Vickers, A.; Guillonneau, B.; Scardino, P.T.; Eastham, J.A. Role of prostate specific antigen and immediate confirmatory biopsy in predicting progression during active surveillance for low risk prostate cancer (2011), J. Urol., 185, 477-482.
Organisms: Homo sapiens
Source tissue: prostate (and prostate cancer tissue)
Application: medicine (with prostate specific antigen included in progression criteria, prostate specific antigen at confirmatory biopsy and positive confirmatory biopsy are independent predictors of progression. When prostate specific antigen is excluded from progression criteria, 2- and 5-year progression-free probability is 91% and 76%, respectively. Prostate specific antigen greater than 10 ng/ml was excluded as a criterion)

Narita, D.; Anghel, A.; Cimpean, A.M.; Izvernariu, D.; Cireap, N.; Ilina, R.; Ursoniu, S. Interaction between estrogens and androgen receptor genes microsatellites, prostate-specific antigen and androgen receptor expressions in breast cancer (2010), Neoplasma, 57, 198-206.
Organisms: Homo sapiens
Source tissue: breast (surgical specimens from female patients with breast cancer)
Application: medicine (in breast cancer tissue, about 40% of samples express PSA. The immunoexpression of PSA is significantly correlated only with the length of CA polymorphic tandem repeats in the 3'-untranslated region of estrogen receptor beta, genotypes with longer CA repeats being associated with PSA negativity. CAG and TA repeats are not associated with PSA expression)

Saraswati, S.; Block, A.S.; Davidson, M.K.; Rank, R.G.; Mahadevan, M.; Diekman, A.B. Galectin-3 is a substrate for prostate specific antigen (PSA) in human seminal plasma (2011), Prostate, 71, 197-208.
Organisms: Homo sapiens
Natural substrates and products: Galectin-3 + H2O -> ? (carbohydrate-binding protein involved in cell adhesion, cell cycle control, immunomodulation, and cancer progression, including prostate cancer; product: PSA cleaves galactin-3 between residues Y107 and G108 to produce an active, monovalent lectin)
Function: physiological function (PSA regulates galectin-3 in human semen and may regulate galectin-3 function during prostate cancer progression)
Source tissue: semen

Parracino, A.; Neves-Petersen, M.T.; di Gennaro, A.K.; Pettersson, K.; Loevgren, T.; Petersen, S.B. Arraying prostate specific antigen PSA and Fab anti-PSA using light-assisted molecular immobilization technology (2010), Protein Sci., 19, 1751-1759.
Organisms: Homo sapiens
Source tissue: commercial preparation
Application: analysis (development of PSA and Fab anti-PSA biosensor arrays using UV light-assisted molecular immobilization LAMI, aiming at the detection and quantification of PSA, as a cancer marker. The technology involves formation of free, reactive thiol groups upon UV excitation of protein aromatic residues located in spatial proximity of disulfide bridges, conserved in both PSA and Fab molecules. The thiol groups bind onto thiol reactive surfaces leading to oriented covalent protein immobilization. LAMI technology is successful in immobilizing biomedically relevant molecules while preserving their activity)

Conway, R.E.; Joiner, K.; Patterson, A.; Bourgeois, D.; Rampp, R.; Hannah, B.C.; McReynolds, S.; Elder, J.M.; Gilfilen, H.; Shapiro, L.H. Prostate specific membrane antigen produces pro-angiogenic laminin peptides downstream of matrix metalloprotease-2 (2013), Angiogenesis, 16, 847-860.
Organisms: Homo sapiens
Natural substrates and products: Galectin-3 + H2O -> ? (galectin-3 Tyr-107 is phosphorylated by c-Abl. It can be cleaved at this site by the enzyme after Tyr107, resulting in loss of galectin-3 multivalency while preserving its carbohydrate binding activity)
Substrates and products: Galectin-3 + H2O -> ?
Activators (+): CVAYCIEHHCWTC; CVFAHNYDYLVC
Function: the enzyme is a chymotrypsin-like serine protease
Source tissue: DU-145 cell; LNCAP-C4-2B cell; PC-3M cell; prostate
Application: diagnostics (the ratio of phosphorylated/dephosphorylated galectin-3 might be used as a complementary value to that of prostate specific antigene for prognosis of prostate cancer and another therapeutic target for the treatment of prostate cancer)

Kojtari, A.; Shah, V.; Babinec, J.S.; Yang, C.; Ji, H.F. Structure-based drug design of diphenyl alpha-aminoalkylphosphonates as prostate-specific antigen antagonists (2014), J. Chem. Inf. Model., 54, 2967-2979.
Organisms: Homo sapiens
Inhibitors (-): structure-based drug design of diphenyl alpha-aminoalkylphosphonates as prostate-specific antigen antagonists, overview. Molecular docking and modeling of covalent and noncovalent binding of this class of inhibitors, interactions between the lead compound and residues Thr190, Ser217, and Ser227 in the P1 pocket; R/S-diphenyl[N-benzyloxycarbonylamino(4-carbamoylphenyl)methyl]phosphonate
IC50: 0.00025 mM for R/S-diphenyl[N-benzyloxycarbonylamino(4-carbamoylphenyl)methyl]phosphonate (pH and temperature not specified in the publication)
Function: physiological function (the enzyme is responsible for the advancement of prostate tumor progression)

Kostova, M.B.; Rosen, D.M.; Chen, Y.; Mease, R.C.; Denmeade, S.R. Structural optimization, biological evaluation, and application of peptidomimetic prostate specific antigen inhibitors (2013), J. Med. Chem., 56, 4224-4235.
Organisms: Homo sapiens
Substrates and products: Mu-SRKSQQY-7-amido-4-methylcoumarin + H2O -> Mu-SRKSQQY + 7-amino-4-methylcoumarin
Inhibitors (-): (1S)-4-bromo-1-[(3aS,4R,6R,7aR)-3a,5,5-trimethylhexahydro-4,6-methano-1,3,2-benzodioxaborol-2-yl]butan-1-amine; (3aR,4R,6R,7aS)-2-[(1R)-1-amino-2-phenylethyl]-5,5-dimethyltetrahydro-4,6-methano-1,3,2-benzodioxaborol-3a(4H)-ol; 2-[(3S)-3-[[N-(6-aminohexanoyl)-L-phenylalanyl]amino]-4-hydroxy-2-oxobutyl]-N1-[(2S)-1-([(1S)-4-bromo-1-[(3aR,4S,6S,7R,7aS)-5,5,7-trimethylhexahydro-4,6-methano-1,3,2-benzodioxaborol-2-yl]butyl]amino)-1-oxohexan-2-yl]pentanediamide; N-[(2S)-8-amino-5-[[(2S)-1-[[(1S)-1-(dihydroxyboranyl)-2-phenylethyl]amino]-1-oxohexan-2-yl]carbamoyl]-1-hydroxy-3,8-dioxooctan-2-yl]-Na-(6-aminohexanoyl)-L-phenylalaninamide; N-[(2S)-8-amino-5-[[(2S)-1-[[(1S)-4-bromo-1-(dihydroxyboranyl)butyl]amino]-1-oxohexan-2-yl]carbamoyl]-1-hydroxy-3,8-dioxooctan-2-yl]-Na-(6-aminohexanoyl)-L-phenylalaninamide; N-[(2S)-8-amino-5-[[(2S)-1-[[(1S)-4-bromo-1-(dihydroxyboranyl)butyl]amino]-1-oxohexan-2-yl]carbamoyl]-1-hydroxy-3,8-dioxooctan-2-yl]-Na-[6-[(4-iodobenzoyl)amino]hexanoyl]-L-phenylalaninamide; N-[(3S)-3-[(6-aminohexanoyl)amino]-4-(naphthalen-2-yl)butanoyl]-L-seryl-L-glutaminyl-N-[(1S)-1-(dihydroxyboranyl)-2-phenylethyl]-L-norleucinamide; N-[(3S)-3-[(6-aminohexanoyl)amino]-4-(naphthalen-2-yl)butanoyl]-L-seryl-L-glutaminyl-N-[(1S)-4-bromo-1-(dihydroxyboranyl)butyl]-L-norleucinamide; N1-[(2S)-1-([(1S)-4-bromo-1-[(3aR,4S,6S,7R,7aS)-5,5,7-trimethylhexahydro-4,6-methano-1,3,2-benzodioxaborol-2-yl]butyl]amino)-1-oxohexan-2-yl]-2-[(3S)-4-hydroxy-3-[(N-[6-[(4-iodobenzoyl)amino]hexanoyl]-L-phenylalanyl)amino]-2-oxobutyl]pentanediamide; N2-[(5S)-5-[[N-(6-aminohexanoyl)-L-alanyl]amino]-2-(3-amino-3-oxopropyl)-6-hydroxy-4-oxohexanoyl]-N-[(1S)-1-(dihydroxyboranyl)-2-phenylethyl]-L-norleucinamide; N2-[(5S)-5-[[N-(6-aminohexanoyl)-L-alanyl]amino]-2-(3-amino-3-oxopropyl)-6-hydroxy-4-oxohexanoyl]-N-[(1S)-4-bromo-1-(dihydroxyboranyl)butyl]-L-norleucinamide
Ki: 0.000072 mM for N2-[(5S)-5-[[N-(6-aminohexanoyl)-L-alanyl]amino]-2-(3-amino-3-oxopropyl)-6-hydroxy-4-oxohexanoyl]-N-[(1S)-1-(dihydroxyboranyl)-2-phenylethyl]-L-norleucinamide (pH 7.8, 37°C)
Source tissue: prostate
pH optimum: 7.8 (assay at)
Temperature optimum: 37 °C (assay at)

Mattsson, J.M.; Ravela, S.; Hekim, C.; Jonsson, M.; Malm, J.; Naervaenen, A.; Stenman, U.H.; Koistinen, H. Proteolytic activity of prostate-specific antigen (PSA) towards protein substrates and effect of peptides stimulating PSA activity (2014), PLoS ONE, 9, e107819.
Organisms: Homo sapiens
Natural substrates and products: semenogelin I + H2O -> ? (from human seminal fluid)
Substrates and products: 4-morpholinecarbonyl-HSSKLQ-7-amido-4-methylcoumarin + H2O -> ? (a fluorogenic enzyme substrate); Fibronectin + H2O -> ?; Galectin-3 + H2O -> ?; IGFBP-3 + H2O -> ?; MeO-Suc-Arg-Pro-Tyr-4-nitroanilide + H2O -> ? (a chromogenic substrate); substrate specificity, overview; nidogen-1 + H2O -> ?; semenogelin II + H2O -> ? (from human seminal fluid)
Activators (+): CVAYCIEHHCWTC (with disulfide bridges between cysteines 1-13 and 5-10, stimulates the activity of the enzyme towards small peptide substrates, and also enhances the proteolytic activity towards protein substrates); CVFAHNYDYLVC (stimulates the activity of the enzyme towards small peptide substrates, and also enhances the proteolytic activity towards protein substrates. No activation of the enzyme by the inactive derivative of peptide B2-NH2, CVFAHNADALVC, with a disulfide bridge between cysteines 1-12); nidogen-1, galectin-3 or their fragments produced by the enzyme do not have any effect on endothelial cell tube formation
KM: 1.58 mM for 4-morpholinecarbonyl-HSSKLQ-7-amido-4-methylcoumarin (pH 7.4, 37°C); 5.72 mM for MeO-Suc-Arg-Pro-Tyr-4-nitroanilide (pH 7.4, 37°C)
kcat: 0.19 s-1 for 4-morpholinecarbonyl-HSSKLQ-7-amido-4-methylcoumarin (pH 7.4, 37°C); 0.75 s-1 for MeO-Suc-Arg-Pro-Tyr-4-nitroanilide (pH 7.4, 37°C)
kcat/KM: 0.122 mM-1 s-1 for 4-morpholinecarbonyl-HSSKLQ-7-amido-4-methylcoumarin (pH 7.4, 37°C); 0.133 mM-1 s-1 for MeO-Suc-Arg-Pro-Tyr-4-nitroanilide (pH 7.4, 37°C)
Function: physiological function (the main biological function of the enzyme is the liquefaction of the clot formed after ejaculation by cleavage of semenogelins I and II in seminal fluid. The enzyme also cleaves several other substrates, which may explain its putative functions in prostate cancer and its antiangiogenic activity. Analysis of the effect of PSA-degraded protein fragments on angiogenesis by the endothelial cell tube formation model, overview)
Source tissue: prostate
pH optimum: 7.4 (assay at)
Temperature optimum: 37 °C (assay at)

Zhu, L.; Jaeaemaa, S.; Af Haellstroem, T.M.; Laiho, M.; Sankila, A.; Nordling, S.; Stenman, U.H.; Koistinen, H. PSA forms complexes with alpha1-antichymotrypsin in prostate (2013), Prostate, 73, 219-226.
Organisms: Homo sapiens
Inhibitors (-): alpha1-Aantichymotrypsin (in circulation, the majority of the enzyme is complexed with protease inhibitors, including alpha1-antichymotrypsin. The proportion of the enzyme-alpha1-antichymotrypsin complex is higher in patients with prostate cancer than in controls without cancer)
Function: in circulation, the majority of the enzyme is complexed with protease inhibitors, including alpha1-antichymotrypsin. The proportion of the enzyme-alpha1-antichymotrypsin complex is higher in patients with prostate cancer than in controls without cancer
Localisation: extracellular (the enzyme is secreted by human prostate tissues)
Source tissue: prostate (the enzyme forms complexes with alpha1-antichymotrypsin in prostate); prostate cancer cell (the enzyme forms complexes with alpha1-antichymotrypsin in prostate)
Subunits: x * 22000-30000, active enzyme, SDS-PAGE
Purification: native active enzyme from seminal plasma by immunoaffinity chromatography and anion-exchange chromatography
Application: diagnostics (the enzyme is the most useful prostate cancer marker)

Kumar, S.; Gurshaney, S.; Adagunodo, Y.; Gage, E.; Qadri, S.; Sharma, M.; Malik, S.; Manne, U.; Singh, U.P.; Singh, R.; Mishra, M.K. Hsp70 and gama-Semino protein as possible prognostic marker of prostate cancer (2018), Front. Biosci., 23, 1987-2000 .
Organisms: Homo sapiens
Inhibitors (-): 3-nitrophenyl boronic acid (inhibits PSA); alpha1-Antichymotrypsin (inhibits PSA); Boric acid (inhibits PSA); dutasteride (inhibits PSA); finasteride (inhibits PSA); norleucine (inhibits PSA); norvaline (inhibits PSA); Z-SSKL(boro)L (inhibits PSA)
Function: metabolism (the HSP protein family and the gama-SM protein are related in two critical ways: the fact that silencing HSPs may be directly correlated with reduced gama-SM protein expression and their high potential as biomarkers for PCa. A direct proportional relationship between Hsp70 and the gama-SM protein)
Application: diagnostics (the gama-SM/PSA, a protein member of the kallikrein family, is the most prominent biomarker for prostate cancer, PCa. Hsp70 can also be used as a co-biomarker for PCa with gama-SM); drug development (the gama-SM protein can be a drug target in prostate cancer therapy)

Enzyme: EC 3.4.21.77: semenogelase.
Pinkawa 2010, Names used: prostate-specific antigen; PSA
Mattsson 2009, Names used: kallikrein-related peptidase 3; KLK3; prostate-specific antigen; PSA
Namgung 2009, Names used: prostate-specific antigen; PSA
Stephan 2009, Names used: prostate-specific antigen; PSA
Kim 2010, Names used: prostate-specific antigen; PSA
Vollmer 2010, Protein: American veterans before diagnosis of prostate cancer
Conway 2013, Protein: KLK3 (P07288)
Conway 2013, Names used: prostate-specific antigen; PSA
Kojtari 2014, Protein: KLK3 (P07288)
Kojtari 2014, Names used: prostate-specific antigen; PSA
Kostova 2013, Protein: KLK3 (P07288)
Kostova 2013, Names used: prostate-specific antigen; PSA
Mattsson 2014, Protein: KLK3 (P07288)
Mattsson 2014, Names used: kallikrein-related peptidase-3; KLK3; prostate-specific antigen; PSA
Zhu 2013, Protein: KLK3 (P07288)
Zhu 2013, Names used: prostate-specific antigen; PSA
Kumar 2018, Protein: KLK3 (P07288)
Kumar 2018, Names used: gama-SM protein; prostate-specific antigen; PSA